Schematic diagram emphasizing a localized PKD signaling cascade that contributes to the dynamic regulation of Ca2+ sensitivity of contraction in cardiac myocytes
Novel Function of Cardiac Protein Kinase D1 as a Dynamic Regulator of Ca2+ Sensitivity of Contraction. Mariah H. Goodall, et al. J Biol Chem. 2010 Dec 31;285(53):41686-41700. PMC3009896, F9

Schematic diagram emphasizing a localized PKD signaling cascade that contributes to the dynamic regulation of Ca2+ sensitivity of contraction in cardiac myocytes. The diagram depicts a multistep model for stimulus-dependent PKD activation, emphasizing an nPKC-dependent pathway to achieve PKD activation loop phosphorylations (oval labeled Act. Loop phos.), which is mimicked by our caPKD construct. An electrical stimulus is required to achieve further activation of this kinase. This step is reversible and most likely reflects the stimulus-dependent autophosphorylation of Ser916 (rectangle labeled PKD S916 phos.) within the catalytic domain of PKD and possibly at other sites within the regulatory domain of PKD (). Although phosphorylation of Ser916 may or may not be a direct readout of PKD activation state, it is required for the subsequent stimulus-dependent phosphorylation of cTnI at Ser22/23 and development of myofilament Ca2+ desensitization (pathway 1). Pathway 2 demonstrates additional EC coupling targets of PKD signaling that are consistent with the spatial distribution of PKD and functional analyses on sarcoplasmic reticulum (SR) Ca2+ load and L-type calcium channel (LTCC) current (ICa) (, ).
